Complex: RISC-loading complex, TARBP2 variant
Organism: Mus musculus
Complex Portal accession: CPX-135
Assembly: Heterodimer

Binds to precursor miRNAs (pre-miRNAs). DICER then cleaves approximately 22 nucleotides from the 5' end of the stem-loop to form mature double-stranded miRNAs. The duplex miRNA is then loaded onto Argonaute (AGO) proteins which, with the scaffolding proteins TNRC6, form the RNA-induced silencing complex (RISC). During this loading process, the passenger strand is removed from the RNA duplex leaving the guide strand. May also process pre-siRNAs..

Gene Ontology: RISC-loading complex (GO:0070578); production of siRNA involved in RNA interference (GO:0030422); pre-miRNA processing (GO:0031054); production of miRNAs involved in gene silencing by miRNA (GO:0035196); RISC complex assembly (GO:0070922); miRNA binding (GO:0035198); double-stranded RNA binding (GO:0003725)

Components:
- Tarbp2 (RISC-loading complex subunit TARBP2, UniProt P97473), 1 copy
- Dicer1 (Endoribonuclease Dicer, UniProt Q8R418), 1 copy

EC: 3.1.26.3
Evidence: physical interaction evidence used in manual assertion (ECO:0000353); intact:EBI-2644088
References: PMID 23661684, PMID 19820710